MNXR182444: RXN-13449.c

Reaction: a reduced electron-transfer flavoprotein + Short-Chain-Trans-23-Dehydroacyl-CoA = an oxidized electron-transfer flavoprotein + Short-Chain-234-Saturated-acyl-CoAs
Not balanced or not checked.
EC numbers: 1.3.8.1 (short-chain acyl-CoA dehydrogenase)

The same reaction in each source database:
- ModelSEED rxn37728 (RXN-13449.c): ETF-Oxidized + Short-Chain-234-Saturated-acyl-CoAs = ETF-Reduced + Short-Chain-Trans-23-Dehydroacyl-CoA
